One subsystem of Published model iPP668, a genome-scale metabolic model of an organism that the file does not name: 3 reactions.
The model file names no subsystems; reactions are grouped by the subsystem or pathway that their identifiers have in BiGG, VMH, KEGG or MetaCyc, so a group may be only a fragment of its pathway.

- 13BDglcn + h2o → glc-D in the cytoplasm. Endo 1 3 beta glucan glucohydrase, no gene assigned.
- 13BDglcn + h2o → glc-D in the extracellular. Exo 1 3 beta glucan glucohydrase, no gene assigned.
- h2o + tre → 2 glc-D in the extracellular. Alpha,alpha-trehalase (EC 3.2.1.28), no gene assigned.

Subsystem: Starch and sucrose metabolism